TDRD1
Organism: Homo sapiens
Identifier: Q9BXT4
Protein name: Tudor domain-containing protein 1

Regulation collected from pathway and interaction resources:
1. Signalling regulators without a cited paper, each activates TDRD1: STK24 [Wang]
2. ERG (Transcriptional regulator ERG) activates (majority of sources) or inhibits TDRD1 [ExTRI, NTNU.Curated, SIGNOR, TRRUST, DoRothEA confidence D; PMID 22904677, 23319146, 23555854]
3. AR (Androgen receptor) regulates transcription of TDRD1 [HTRIdb; PMID 20610535]
4. Binding partners, no direction known: FYN [DOMINO, SPIKE; PMID 17474147]; PLCG1 [DOMINO, InnateDB, SPIKE; PMID 17474147]

Intercellular roles and location: intracellular